MNXR196982: 3,4,15-triacetylnivalenol 3-esterase

Reaction: 3,4,15-triacetyl-nivalenol + H2O = 4,15-diacetylnivalenol + H(+) + acetate
Mass and charge balanced.
Compounds:
- 3,4,15-triacetyl-nivalenol (MNXM1368543; seedM:cpd32317), C21H26O10, charge 0, SMILES CC(=O)OC[C@]12[C@H](O)C(=O)C(C)=C[C@H]1O[C@@H]1[C@H](OC(C)=O)[C@H](OC(C)=O)[C@@]2(C)C12CO2
- H2O (WATER; mnx:WATER), H2O, charge 0, SMILES [H]O[H]
- 4,15-diacetylnivalenol (MNXM164279; metacycM:CPD-18425), C19H24O9, charge 0, SMILES CC(=O)OC[C@]12[C@H](O)C(=O)C(C)=C[C@H]1O[C@@H]1[C@H](O)[C@@H](OC(C)=O)[C@@]2(C)C12CO2
- H(+) (MNXM1; mnx:PROTON), H, charge 1, SMILES [H+]
- acetate (MNXM26; chebi:30089), C2H3O2, charge -1, SMILES CC(=O)[O-]
EC numbers: 3.1.1.-

The same reaction in each source database:
- ModelSEED rxn40513 (3,4,15-triacetylnivalenol 3-esterase): H2O + 3,4,15-triacetyl-nivalenol = Acetate + H+ + 4,15-diacetylnivalenol
